Organism: Gluconacetobacter diazotrophicus PAl 5
Source: RegPrecise 3
Regulator type: RNA regulatory element
Size: 4 genes in 1 operons
Method: comparative genomics reconstruction; positions are relative to the first gene's start codon

Regulated operons:
- ribD-ribE-ribBA-ribH. Element: TTGACGTTCTCGGGG... at -319 (score 97.7). Genes: ribD (Gdia_1867): Diaminohydroxyphosphoribosylaminopyrimidine deaminase (EC 3.5.4.26) / 5-amino-6-(5-phosphoribosylamino)uracil reductase (EC 1.1.1.193); ribE (Gdia_1866): Riboflavin synthase alpha chain (EC 2.5.1.9); ribBA (Gdia_1865): 3,4-dihydroxy-2-butanone 4-phosphate synthase / GTP cyclohydrolase II; ribH (Gdia_1864): 6,7-dimethyl-8-ribityllumazine synthase (EC 2.5.1.9).

Regulon: FMN regulon
Biological process: Riboflavin biosynthesis
Effector: Flavin mononucleotide
Regulator family: RF00050
Regulog: FMN - Rhodospirillales
